Fluorene degradation pathway (EAWAG Biocatalysis/Biodegradation Database)

Fluorene, a tricyclic aromatic hydrocarbon, contains a five-membered ring. It is a major component of fossil fuels and their derivatives and is also a byproduct of coal-conversion and energy-related industries. It is commonly found in vehicle exhaust emissions, crude oils, motor oils, coal and oil combustion products, waste incineration, and industrial effluents. Fluorene is one of the compounds on the EPA Priority Pollutants List. This naphthenoaromatic compound bears structural relationships to other chemicals of concern (carbazoles, dibenzothiophenes, dibenzofurans, and dibenzodioxins) and is thus a useful model for biodegradation studies.
The chemical structure of fluorene, including aromatic and alicyclic moieties, offers a variety of possibilities for biochemical attack. Two pathways for fluorene metabolism in Arthrobacter sp. strain F101 were suggested by Casellas et al., 1997. Compounds in brackets were not identified but postulated based on other experiments. A nonproductive route, initiated by monooxygenation at C-9, leads to the accumulation of 9-fluorenone. An alternative pathway is initiated by dioxygenation at C-1, C-2 or at C-3, C-4. The corresponding cis-dihydrodiols undergo dehydrogenation and then meta-cleavage which is catalyzed by an extradiol dioxygenase. After the aldolase reaction and decarboxylation of the fission product, the resulting indanones are substrates for a biological Baeyer-Villiger reaction, yielding the aromatic lactones 3-isochromanone and 3,4-dihydrocoumarin. 1-Indanone also appears to be a substrate for aromatic hydroxylation yielding 3-hydroxy-1-indanone, probably a dead-end product. Arene dioxygenases have been reported to act as monooxygenases hydroxylating methylene groups (Wackett et al., 1988).
Another pathway, observed in Sphingomonas sp. LB126, Brevibacterium sp. DPO1361, and Pseudomonas sp. F274, was reported by Wattiau et. al, 2001. In this pathway, fluorene is converted to phthalic acid and 2-hydroxypenta-2,4-dienoate by way of 9-fluorenone and a biphenyl intermediate.
Other organisms which can metabolize fluorene include Pseudomonas sp. strain NCIB 9816/11 (Resnick et al., 1996), Pseudomonas cepacia F297 (Grifoll et al., 1995), and Staphylococcus auricularis strain DBF63 (Monna et al., 1993). Naphthalene dioxygenase, the enzyme which initiates fluorene metabolism in Ps. strain NCIB 9816/11, is used in a biotechnological process to synthesize the blue jean dye indigo. This versatile enzyme has many other catalytic abilities, which are documented in a table of the Reactions of Naphthalene 1,2-Dioxygenase.
The following is a text-format fluorene pathway map. Some organisms which can initiate the pathway are given, but other organisms may also carry out some later steps. Follow the links for more information on compounds or reactions.
|------------
Organisms known to start this pathway: Arthrobacter sp. F101; Pseudomonas sp. NCIB 9816/11; Staphylococcus auricularis DBF63.

Reactions in order from the starting compound:
1. Fluorene (C1c2ccccc2-c2ccccc12) + 2H+ + 2e- + O2 => 9-Fluorenol (OC1c2ccccc2-c2ccccc12) + H2O; catalysed by fluorene oxygenase (EC 1.14.-.-); rule bt0242: secondary Aliphatic to secondary Alcohol; reference: Casellas M, Grifoll M, Bayona JM, Solanas AM. Appl Environ Microbiol (1997) 63(3): 819-26.
2. Fluorene (C1c2ccccc2-c2ccccc12) + NADH + O2 + H+ => (+)-(3S,4R)-cis-3,4-Dihydroxy-3,4-dihydrofluorene (O[C@H]1C=CC2=C([C@H]1O)c1ccccc1C2) + NAD+; catalysed by naphthalene 1,2-dioxygenase (EC 1.14.12.12); rule bt0367: vic-unsubstituted Aromatic to vic-Dihydrodihydroxyaromatic; reference: Resnick SM, Gibson DT. Appl Environ Microbiol (1996) 62(11): 4073-80.
3. Fluorene (C1c2ccccc2-c2ccccc12) + O2 => 3,4-Dihydroxyfluorene (Oc1ccc2Cc3ccccc3-c2c1O); catalysed by no enzyme named; rule bt0367: vic-unsubstituted Aromatic to vic-Dihydrodihydroxyaromatic; rule bt0255: vic-Dihydrodihydroxyaromatic to vic-Dihydroxyaromatic; reference: Casellas M, Grifoll M, Bayona JM, Solanas AM. Appl Environ Microbiol (1997) 63(3): 819-26.
4. Fluorene (C1c2ccccc2-c2ccccc12) + O2 => 1,2-Dihydroxyfluorene (Oc1ccc2-c3ccccc3Cc2c1O); catalysed by no enzyme named; rule bt0367: vic-unsubstituted Aromatic to vic-Dihydrodihydroxyaromatic; rule bt0255: vic-Dihydrodihydroxyaromatic to vic-Dihydroxyaromatic; reference: Casellas M, Grifoll M, Bayona JM, Solanas AM. Appl Environ Microbiol (1997) 63(3): 819-26.
5. Fluorene (C1c2ccccc2-c2ccccc12) + NADH + H+ + O2 => 9-Fluorenol (OC1c2ccccc2-c2ccccc12) + NAD+ + H2O; catalysed by naphthalene 1,2-dioxygenase (EC 1.14.12.12); rule bt0242: secondary Aliphatic to secondary Alcohol; reference: Resnick SM, Gibson DT. Appl Environ Microbiol (1996) 62(11): 4073-80.
6. 9-Fluorenol (OC1c2ccccc2-c2ccccc12) + NAD(P)+ => 9-Fluorenone (O=C1c2ccccc2-c2ccccc12) + NAD(P)H + H+; catalysed by 9-fluorenol dehydrogenase (EC 1.1.1.256); rule bt0002: secondary Alcohol to Ketone; reference: Casellas M, Grifoll M, Bayona JM, Solanas AM. Appl Environ Microbiol (1997) 63(3): 819-26.
7. (+)-(3S,4R)-cis-3,4-Dihydroxy-3,4-dihydrofluorene (O[C@H]1C=CC2=C([C@H]1O)c1ccccc1C2) => 3,4-Dihydroxyfluorene (Oc1ccc2Cc3ccccc3-c2c1O) + 2H+ + 2e-; catalysed by 3,4-dihydroxy-3,4-dihydrofluorene dehydrogenase (EC 1.3.-.-); rule bt0255: vic-Dihydrodihydroxyaromatic to vic-Dihydroxyaromatic; reference: Grifoll M, Selifonov SA, Gatlin CV, Chapman PJ. Appl Environ Microbiol (1995) 61(10): 3711-23.
8. 3,4-Dihydroxyfluorene (Oc1ccc2Cc3ccccc3-c2c1O) + O2 => 2-Hydroxy-4-(1-oxo-1,3-dihydro-2H-inden-2-ylidene)but-2-enoate (O\C(=C\C=C1\Cc2ccccc2C1=O)C([O-])=O) + H+; catalysed by 3,4-dihydroxyfluorene 4,4a-dioxygenase (EC 1.13.11.-); rule bt0131: 1,2-Dihydroxyaromatic to 2-Oxo-3-butenoate aromatic; reference: Casellas M, Grifoll M, Bayona JM, Solanas AM. Appl Environ Microbiol (1997) 63(3): 819-26.
9. 1,2-Dihydroxyfluorene (Oc1ccc2-c3ccccc3Cc2c1O) + O2 => 2-Hydroxy-4-(2-oxo-1,3-dihydro-2H-inden-1-ylidene)but-2-enoate (O\C(=C\C=C1/C(=O)Cc2ccccc12)C([O-])=O) + H+; catalysed by 1,2-dihydroxyfluorene 1,1a-dioxygenase (EC 1.13.11.-); rule bt0131: 1,2-Dihydroxyaromatic to 2-Oxo-3-butenoate aromatic; reference: Casellas M, Grifoll M, Bayona JM, Solanas AM. Appl Environ Microbiol (1997) 63(3): 819-26.
10. 9-Fluorenone (O=C1c2ccccc2-c2ccccc12) + NADH + O2 + H+ => (3S,4R)-3,4-Dihydroxy-3,4-dihydro-9-fluorenone (O[C@@H]1ccc2c([C@@H]1O)-c1ccccc1C2=O) + NAD+; catalysed by 9-fluorenone dioxygenase (EC 1.14.12.-); rule bt0367: vic-unsubstituted Aromatic to vic-Dihydrodihydroxyaromatic; reference: Casellas M, Grifoll M, Bayona JM, Solanas AM. Appl Environ Microbiol (1997) 63(3): 819-26.
11. 9-Fluorenone (O=C1c2ccccc2-c2ccccc12) + O2 + 2H+ + 2e- => 1-Hydro-1,1a-dihydroxy-9-fluorenone (O[C@H]1C=CC=C2c3ccccc3C(=O)[C@]12O); catalysed by 9-fluorenone-3,4-dioxygenase (EC 1.14.-.-); rule bt0196: polynuclear Aromatic system to Hemiacetal-like polynuclear aromatic system; reference: Wattiau P, Bastiaens L, van Herwijnen R, Daal L, Parsons JR, Renard ME, Springael D, Cornelis GR. Res Microbiol (2001) 152(10): 861-72.
12. 2-Hydroxy-4-(1-oxo-1,3-dihydro-2H-inden-2-ylidene)but-2-enoate (O\C(=C\C=C1\Cc2ccccc2C1=O)C([O-])=O) + H2O => 2-Formyl-1-indanone (O=CC1Cc2ccccc2C1=O) + Pyruvate (CC(=O)C([O-])=O); catalysed by 2-hydroxy-4-(1-oxo-1,3-dihydro-2H-inden-2-ylidene)-but-2-enoate hydratase-aldolase (EC 4.1.2.-); reference: Casellas M, Grifoll M, Bayona JM, Solanas AM. Appl Environ Microbiol (1997) 63(3): 819-26.
13. 2-Hydroxy-4-(2-oxo-1,3-dihydro-2H-inden-1-ylidene)but-2-enoate (O\C(=C\C=C1/C(=O)Cc2ccccc12)C([O-])=O) + H2O => Pyruvate (CC(=O)C([O-])=O) + 1-Formyl-2-indanone (O=CC1C(=O)Cc2ccccc12); catalysed by 2-hydroxy-4-(2-oxo-1,3-dihydro-2H-inden-1-ylidene)-but-2-enoate hydratase-aldolase (EC 4.1.2.-); reference: Casellas M, Grifoll M, Bayona JM, Solanas AM. Appl Environ Microbiol (1997) 63(3): 819-26.
14. (3S,4R)-3,4-Dihydroxy-3,4-dihydro-9-fluorenone (O[C@@H]1ccc2c([C@@H]1O)-c1ccccc1C2=O) => 4-Hydroxy-9-fluorenone (Oc1cccc2C(=O)c3ccccc3-c12) + H2O; catalysed by no enzyme named; reference: Casellas M, Grifoll M, Bayona JM, Solanas AM. Appl Environ Microbiol (1997) 63(3): 819-26.
15. 1-Hydro-1,1a-dihydroxy-9-fluorenone (O[C@H]1C=CC=C2c3ccccc3C(=O)[C@]12O) + H2O => 2,3-Dihydroxy-2'-carboxybiphenyl (Oc1cccc(c1O)-c1ccccc1C([O-])=O) + 3H+ + 2e-; catalysed by 1-hydro-1,1a-dihydroxy-9-fluorenone dehydrogenase (EC 1.3.-.-); reference: Wattiau P, Bastiaens L, van Herwijnen R, Daal L, Parsons JR, Renard ME, Springael D, Cornelis GR. Res Microbiol (2001) 152(10): 861-72.
16. 2-Formyl-1-indanone (O=CC1Cc2ccccc2C1=O) + H2O => 1-Indanone (O=C1CCc2ccccc12) + 2H+ + 2e- + CO2; catalysed by no enzyme named; rule bt0003: Aldehyde to Carboxylate; rule bt0051: 2- or 3- substituted Carboxylate to RH + CO2; reference: Casellas M, Grifoll M, Bayona JM, Solanas AM. Appl Environ Microbiol (1997) 63(3): 819-26.
17. 1-Formyl-2-indanone (O=CC1C(=O)Cc2ccccc12) + H2O => 2-Indanone (O=C1Cc2ccccc2C1) + 2H+ + 2e- + CO2; catalysed by no enzyme named; rule bt0003: Aldehyde to Carboxylate; rule bt0051: 2- or 3- substituted Carboxylate to RH + CO2; reference: Casellas M, Grifoll M, Bayona JM, Solanas AM. Appl Environ Microbiol (1997) 63(3): 819-26.
18. 2,3-Dihydroxy-2'-carboxybiphenyl (Oc1cccc(c1O)-c1ccccc1C([O-])=O) + O2 => 2-Hydroxy-6-oxo-6-(2-carboxyphenyl)-hexa-2,4-dienoate (O\C(=C\C=C/C(=O)c1ccccc1C([O-])=O)C([O-])=O) + H+; catalysed by 2,3-dihydroxy-2'-carboxybiphenyl 1,2-dioxygenase (EC 1.13.-.-); rule bt0008: vic-Dihydroxybenzenoid to extradiol ring cleavage; reference: Wattiau P, Bastiaens L, van Herwijnen R, Daal L, Parsons JR, Renard ME, Springael D, Cornelis GR. Res Microbiol (2001) 152(10): 861-72.
19. 1-Indanone (O=C1CCc2ccccc12) + O2 + 2H+ + 2e- => 3-Hydroxy-1-indanone (OC1CC(=O)c2ccccc12) + H2O; catalysed by 1-indanone dioxygenase (EC 1.14.-.-); reference: Casellas M, Grifoll M, Bayona JM, Solanas AM. Appl Environ Microbiol (1997) 63(3): 819-26.
20. 1-Indanone (O=C1CCc2ccccc12) + O2 + 2H+ + 2e- => 3,4-Dihydrocoumarin (O=C1CCc2ccccc2O1) + H2O; catalysed by 1-indanone monooxygenase (EC 1.14.-.-); rule bt0071: cyclic Ketone to cyclic Ester; reference: Casellas M, Grifoll M, Bayona JM, Solanas AM. Appl Environ Microbiol (1997) 63(3): 819-26.
21. 2-Indanone (O=C1Cc2ccccc2C1) + 1/2O2 => 3-Isochromanone (O=C1Cc2ccccc2CO1); catalysed by 2-indanone monooxygenase (EC 1.14.-.-); rule bt0071: cyclic Ketone to cyclic Ester; reference: Casellas M, Grifoll M, Bayona JM, Solanas AM. Appl Environ Microbiol (1997) 63(3): 819-26.
22. 2-Hydroxy-6-oxo-6-(2-carboxyphenyl)-hexa-2,4-dienoate (O\C(=C\C=C/C(=O)c1ccccc1C([O-])=O)C([O-])=O) + H2O => cis-2-Hydroxypenta-2,4-dienoate (O\C(=C\C=C)C([O-])=O) + Phthalate ([O-]C(=O)c1ccccc1C([O-])=O) + H+; catalysed by 2-hydroxy-6-oxo-6-(2-carboxyphenyl)-hexa-2,4-dienoate hydrolase (EC 3.7.1.-); rule bt0040: 1-Aldo/keto-2,4-diene-5-ol to Carboxylate + 1-ene-4-one; reference: Wattiau P, Bastiaens L, van Herwijnen R, Daal L, Parsons JR, Renard ME, Springael D, Cornelis GR. Res Microbiol (2001) 152(10): 861-72.
23. 3,4-Dihydrocoumarin (O=C1CCc2ccccc2O1) + H2O => 3-(2-Hydroxyphenyl)propionate (Oc1ccccc1CCC([O-])=O) + H+; catalysed by dihydrocoumarin hydrolase (EC 3.1.1.-); rule bt0024: Lactone to Hydroxycarboxylate; reference: Casellas M, Grifoll M, Bayona JM, Solanas AM. Appl Environ Microbiol (1997) 63(3): 819-26.
24. 3-Isochromanone (O=C1Cc2ccccc2CO1) => Catechol (Oc1ccccc1O); catalysed by no enzyme named; reference: Casellas M, Grifoll M, Bayona JM, Solanas AM. Appl Environ Microbiol (1997) 63(3): 819-26.
25. 3-(2-Hydroxyphenyl)propionate (Oc1ccccc1CCC([O-])=O) => Salicylate (Oc1ccccc1C([O-])=O); catalysed by no enzyme named; rule bt0337: Fatty acid (n) to Fatty acid (n-2); reference: Casellas M, Grifoll M, Bayona JM, Solanas AM. Appl Environ Microbiol (1997) 63(3): 819-26.

Text map:
                 Fluorene               Fluorene                        Fluorene               Fluorene
          Arthrobacter sp. F101   Pseudomonas sp. NCIB 9816/11    Arthrobacter sp. F101    Arthrobacter sp. F101
                     |             Pseudomonas cepacia F297   Staphylococcus auricularis DBF63     |
                     |                   |   |                  Sphingomonas sp. LB126             |
                     |                   |   |                Brevibacterium sp. DPO1361           |
                     |                   |   |                   Pseudomonas sp. F274              |
                     |                   |   |                             |                       |
                     |               NDO |   |naphthalene                  |                       |
                     |                   |   |1,2-dioxygenase              |                       |
                     |                   |   |(NDO)                        |                       |
                     |                   |   +--------------------------+  |                       |
                     |                   V                              |  |                       |
                     V A          (+)-(3S,4R)-cis-                      |  | fluorene              V E
                     |             3,4-Dihydroxy-                       |  | oxygenase             |
                     |          3,4-dihydrofluorene                     |  |                       |
                     |                   |                              |  |                       |
                     |                   | 3,4-dihydroxy-               |  |                       |
                     |                   | 3,4-dihydrofluorene          |  |                       |
                     |                   | dehydrogenase                |  |                       |
                     V                   |                              V  V                       V
          [3,4-Dihydroxyfluorene] <------+                           9-Fluorenol        [1,2-Dihydroxyfluorene]
                     |                                                     |                       |
                     | 3,4-dihydroxyfluorene                               |                       | 1,2-dihydroxy-
                     | 4,4a-dioxygenase                                    | 9-fluorenol           | fluorene
                     |                                                     | dehydrogenase         | 1,1a-dioxygenase
                     V                                                     |                       |
          [2-Hydroxy-4-(1-oxo-1,3-                                         |                       V
         dihydro-2H-inden-2-ylidene)-                                      V             [2-Hydroxy-4-(2-oxo-1,3-
              but-2-enoate]                   +-----------------------9-Fluorenone       dihydro-2H-inden-1-ylidene)-
                     |                        |                            |               but-2-enoic acid]
                     | 2-hydroxy-4-(1-oxo-    |                            |                       |
                     | 1,3-dihydro-2H-inden-  | 9-fluorenone               | 9-fluorenone          | 2-hydroxy-4-(2-oxo-
                     | -2-ylidene)-but-2-     | 3,4-dioxygenase            | dioxygenase           | 1,3-dihydro-2H-inden-
                     | enoate hydratase       |                            |                       | -1-ylidene)-but-2-
                     |                        |                            |                       | enoate hydratase
                     V                        V                            V                       V
           2-Formyl-1-indanone    1-Hydro-1,1a-dihydroxy-     [(3S,4R)-3,4-Dihydroxy-3,4-   1-Formyl-2-indanone
                     |                  9-fluorenone               dihydro-9-fluorenone]           |
                     |                        |                            |                       |
                     |                        | 1-hydro-1,1a-              |                       |
                     V C                      | dihydroxy-                 | I                     V G
                     |                        | 9-fluorenone               |                       |
                     |                        | dehydrogenase              |                       |
                     V                        V                            V                       V
    +------------1-Indanone            2,3-Dihydroxy-           4-Hydroxy-9-fluorenone        2-Indanone
    |                |               2'-carboxybiphenyl                                            |
    |                |                        |                                                    |
    |                |                        | 2,3-dihydroxy-                                     |
    | 1-indanone     | 1-indanone             | 2'-carboxybiphenyl                                 | 2-indanone
    | dioxygenase    | monooxygenase          | 1,2-dioxygenase                                    | monooxygenase
    V                |                        |                                                    |
3-Hydroxy-           |                        |                                                    |
1-indanone           |                        V                                                    |
                     V                2-Hydroxy-6-oxo-6-                                           V
           3,4-Dihydrocoumarin        (2-carboxyphenyl)-                                    3-Isochromanone
                     |                 hexa-2,4-dienoate                                           |
                     |                        |                                                    |
                     | 3,4-dihydro-           | 2-hydroxy-6-oxo-6-                                 |
                     | coumarin               | (2-carboxyphenyl)-                                 V H
                     | hydrolase              | hexa-2,4-dienoate                                  |
                     |                        | hydrolase                                          |
                     |                        |                                                    |
                     V                        V                                                    V
           3-(2-Hydroxyphenyl)-    Phthalate  +  cis-2-Hydroxypenta-                            Catechol
               propionate              |            2,4-dienoate                                   |
                     |                 |                  |                                        |
                     |                 |                  |                                        |
                     V D               |                  |                                        |
                     |                 |                  |                                        |
                     |                 V                  V                                        V
                     V              to the              to the                                Intermediary
                Salicylate     Phthalate Family    4-Chlorobiphenyl                            Metabolism
                     |             Pathway             Pathway                                   (KEGG)
                     |
                     |
                     V
                   to the
                Naphthalene
                  Pathway